MNXR147744: Long-chain-acyl-ethyl-ester acylhydrolase

Reaction: ethanol (MNXM1108092) + Higher fatty acid (MNXM726859) = Long-chain-fatty-acyl ethyl ester (MNXM732092) + H2O (WATER)
Not balanced or not checked.
Compounds:
- ethanol (MNXM1108092; chebi:16236), C2H6O, charge 0, SMILES CCO
- Higher fatty acid (MNXM726859; seedM:cpd00487), C3H5O2*, charge 0, SMILES [*]CCC(=O)O
- Long-chain-fatty-acyl ethyl ester (MNXM732092; seedM:cpd12493), C3H5O2*, charge 0, SMILES [*]C(=O)OCC
- H2O (WATER; mnx:WATER), H2O, charge 0, SMILES [H]O[H]
EC numbers: 3.1.1.67 (fatty-acyl-ethyl-ester synthase)

The same reaction in each source database:
- ModelSEED rxn06215 (Long-chain-acyl-ethyl-ester acylhydrolase; R02682): H2O + Long-chain-fatty-acyl ethyl ester = Ethanol + Higher fatty acid
